L-Tyrosyl-tRNA(Tyr) (cpd12194) in ModelSEED biochemistry

formula C29H37N6O18P2R2, charge -1, mass 415.0

KEGG C02839; BiGG tyrtrna

Formed in:
- ATP + L-Tyrosine + tRNA(Tyr) <=> PPi + AMP + H+ + L-Tyrosyl-tRNA(Tyr) (rxn06280, EC 6.1.1.1)
Consumed in:
- L-Tyrosyl-tRNA(Tyr) <=> Thyroglobulin L-tyrosine (rxn12162)
- 4.2 ATP + 0.05 L-Lysyl-tRNA + 0.13 L-Alanyl-tRNA + 0.07 L-Leucyl-tRNA + 0.03 L-Arginyl-tRNA + 0.04 Gln-tRNA(Gln) + 0.2 Glycyl-tRNA(Gly) + 0.02 L-Methionyl-tRNA + 0.04 L-Seryl-tRNA(Ser) + 0.08 L-Valyl-tRNA(Val) + 0.04 L-Prolyl-tRNA(Pro) + 0.02 L-Tyrosyl-tRNA(Tyr) + 0.04 L-Aspartyl-tRNA(Asp) + 0.04 L-Glutamyl-tRNA-Glu + 0.01 L-Histidyl-tRNA(His) + 0.05 L-Threonyl-tRNA(Thr) + 0.02 L-Cysteinyl-tRNA(Cys) + 0.05 L-Isoleucyl-tRNA(Ile) + 0.04 Asn-tRNA(Asn) + 0.02 L-Phenylalanyl-tRNA(Phe) + 0.01 L-Tryptophanyl-tRNA(Trp) <=> 4.2 ADP + 4.2 Phosphate + 0.0988 Protein + 0.02 tRNA(Tyr) + 0.13 tRNA(Ala) + 0.03 tRNA(Arg) + 0.04 tRNA(Asn) + 0.04 tRNA(Asp) + 0.02 tRNA(Cys) + 0.04 tRNA(Gln) + 0.04 tRNA-Glu + 0.2 tRNA(Gly) + 0.01 tRNA(His) + 0.05 tRNA(Ile) + 0.07 tRNA(Leu) + 0.05 tRNA(Lys) + 0.02 tRNA(Met) + 0.02 tRNA(Phe) + 0.04 tRNA(Pro) + 0.04 tRNA(Ser) + 0.05 tRNA(Thr) + 0.01 tRNA(Trp) + 0.08 tRNA(Val) (rxn12192)
- 19974 H2O + 19944 GTP + 1083 L-Alanyl-tRNA + 777 L-Leucyl-tRNA + 449 L-Arginyl-tRNA + 524 Gln-tRNA(Gln) + 934 Glycyl-tRNA(Gly) + 257 L-Methionyl-tRNA + 598 L-Seryl-tRNA(Ser) + 596 L-Valyl-tRNA(Val) + 436 L-Prolyl-tRNA(Pro) + 253 L-Tyrosyl-tRNA(Tyr) + 660 L-Aspartyl-tRNA(Asp) + 612 L-Glutamyl-tRNA-Glu + 177 L-Histidyl-tRNA(His) + 566 L-Threonyl-tRNA(Thr) + 107 L-Cysteinyl-tRNA(Cys) + 506 L-Isoleucyl-tRNA(Ile) + 507 Asn-tRNA(Asn) + 330 L-Phenylalanyl-tRNA(Phe) + 125 L-Tryptophanyl-tRNA(Trp) + 505 L-Lysine-tRNA (Lys) <=> 19944 Phosphate + 19944 GDP + 28346 H+ + 253 tRNA(Tyr) + 1083 tRNA(Ala) + 449 tRNA(Arg) + 507 tRNA(Asn) + 660 tRNA(Asp) + 107 tRNA(Cys) + 524 tRNA(Gln) + 612 tRNA-Glu + 934 tRNA(Gly) + 177 tRNA(His) + 506 tRNA(Ile) + 777 tRNA(Leu) + 505 tRNA(Lys) + 257 tRNA(Met) + 330 tRNA(Phe) + 436 tRNA(Pro) + 598 tRNA(Ser) + 566 tRNA(Thr) + 125 tRNA(Trp) + 596 tRNA(Val) + protein for shewanella MR-1 (aerobic growth) (rxn13742)
- L-Tyrosyl-tRNA(Tyr) <=> tRNA(Tyr) + L-Tyrosine_biomass (rxn31130)
- L-Tyrosyl-tRNA(Tyr) <=> tRNA(Tyr) + C00082_biomass (rxn31623)
- 2 L-Tyrosyl-tRNA(Tyr) <=> 2 tRNA(Tyr) + Cyclo(L-tyrosyl-L-tyrosyl) (rxn40166, EC 2.3.2.21)